Organism: Bos taurus
Type: enzyme
Specific function: Binds specifically to phosphatidylinositol 3,4-diphosphate (PtdIns3,4P2), but not to other phosphoinositides. May recruit other proteins to the plasma membrane (By similarity).

Associated metabolites:
Pyrophosphate

Protein: Pleckstrin homology domain-containing family A member 2 (gene PLEKHA2, UniProt Q3ZBA3, BMDBP02580)